CYP703A2, cytochrome P450, family 703, subfamily A, polypeptide 2 (Arabidopsis thaliana)
============================================================

Lipid-related gene in the LIPID MAPS Proteome Database (LMP010066). Gene ID 839470. UniProt Q9LNJ4.

Synonyms: CYP703; CYP703A2; cytochrome P450; F6F3.8; F6F3_8; family 703; polypeptide 2; subfamily A
EC Number: 1.14.-.-
Summary: member of CYP703A CYP703A2 is expressed specifically in anthers of land plants, catalyzing the in-chain hydroxylation at the C-7 position of medium-chain saturated fatty acids (lauric acid in-chain hydroxylase) which is involved in pollen development (sporopollenin synthesis).
Cofactor: Name=heme; Xref=ChEBI:CHEBI:30413; Evidence={ECO:0000250};
Disruption Phenotype: Impaired pollen development and partial male-sterile phenotype. {ECO:0000269 PubMed:17496121}.
Function: Involved in pollen wall development. Catalyzes the conversion of medium-chain saturated fatty acids to the corresponding monohydroxylated fatty acids, with a preferential hydroxylation of lauric acid at the C-7 position. In-chain hydroxylated fatty acids, together with omega-hydroxylated fatty acids, are key monomeric aliphatic building blocks for sporopollenin synthesis during exine formation. {ECO:0000269 PubMed:17496121}.
Similarity: Belongs to the cytochrome P450 family. {ECO:0000305}.
Subcellular Location: Membrane {ECO:0000305}; Single-pass membrane protein {ECO:0000305}.
BioCyc pathways: omega- hydroxylation of laurate; sporopollenin precursor biosynthesis
GO function: heme binding (IEA); iron ion binding (IEA); oxidoreductase activity, acting on paired donors, with incorporation or reduction of molecular oxygen, NAD(P)H as one donor, and incorporation of one atom of oxygen (IDA)
GO process: medium-chain fatty acid biosynthetic process (IDA); medium-chain fatty acid metabolic process (IDA); pollen exine formation (IMP); pollen wall assembly (IMP); sporopollenin biosynthetic process (IMP)
GO component: integral component of membrane (IEA)
Domains: Cytochrome P450; Cytochrome P450, E-class, group I; Cytochrome P450, conserved site